MNXR155876: C40pPHA demand

Reaction: C40 Medium chain length phenyl Polyhydroxyalkanoate [side 1] = C40 Medium chain length phenyl Polyhydroxyalkanoate [side 2]
Mass and charge balanced. Transport between compartments.
Compounds:
- C40 Medium chain length phenyl Polyhydroxyalkanoate (MNXM1092046; biggM:C40pPHA)

The same reaction in each source database:
- BiGG DM_C40pPHA_c (C40pPHA demand): C40 Medium chain length phenyl Polyhydroxyalkanoate [model boundary] = C40 Medium chain length phenyl Polyhydroxyalkanoate [cytosol]
